EC 1.1.1.15: D-iditol 2-dehydrogenase (BRENDA)
Synonyms: BjSDH, D-sorbitol dehydrogenase, SDH, sorbitol dehydrogenase
BRENDA pathways: degradation of sugar alcohols
KEGG pathways: Fructose and mannose metabolism; Pentose and glucuronate interconversions
MetaCyc pathways: xylitol degradation I

Protein in Bradyrhizobium japonicum: rdh (Q89FN7) (i.e. Bradyrhizobium diazoefficiens) [Fredslund 2016]
Natural substrates and products in Bradyrhizobium japonicum: D-iditol + NAD+ <=> D-sorbose + NADH + H+ (i.e. D-sorbitol) [Fredslund 2016]
Substrates and products in Bradyrhizobium japonicum: D-glucitol + NAD+ <=> D-fructose + NADH + H+ [Fredslund 2016]; D-iditol + NAD+ <=> D-sorbose + NADH + H+ (i.e D-sorbitol) [Fredslund 2016]; L-glucitol + NAD+ <=> D-sorbose + NADH + H+ (i.e. D-sorbitol, 90% conversion of L-glucitol to D-sorbose) [Fredslund 2016]; the substrate in BjSDH is stabilized via the side chain of Glu150, Ser140 and the carbonyl groups of Pro183 and Gly184 [Fredslund 2016]
Cofactors in Bradyrhizobium japonicum: NAD+ [Fredslund 2016]; NADH (dependent on) [Fredslund 2016]
Metals and ions in Bradyrhizobium japonicum: Zn2+ (zinc metalloenzyme) [Fredslund 2016]
Function in Bradyrhizobium japonicum: evolution (the enzyme BjSDH is part of the superfamily of Zn-independent short-chain dehydrogenases. The BjSDH structure folds in the Rossmann fold, which is typical for NADH-dependent enzymes and the SDR family) [Fredslund 2016]
Subunits in Bradyrhizobium japonicum: a continuous beta-sheet is formed between two monomers in the tetramer. The BjSDH structure folds in the Rossmann fold. The monomer of BjSDH is composed of a central parallel beta-sheet surrounded by three alpha-helices on each side. At the top of the beta-sheet a small helixturnhelix motif is located between the two final beta-strands betaF and betaG. Tetrameric quaternary organization, structure comparisons, overview [Fredslund 2016]; tetramer (4 * 26900, SDS-PAGE and crystal structure analysis) [Fredslund 2016]
Molecular weight in Bradyrhizobium japonicum: 26900 Da (SDS-PAGE, subunit) [Fredslund 2016]; 77700 Da (native PAGE, recombinant enzyme) [Fredslund 2016]; 83200 Da (gel filtration, recombinant enzyme) [Fredslund 2016]
Crystal structure in Bradyrhizobium japonicum: purified recombinant His-tagged enzyme in complex with both NAD+ and glucitol, X-ray diffraction structure determination and analysis at 2.9 A resolution, molecular replacement and modelling [Fredslund 2016]
Cloning in Bradyrhizobium japonicum: gene rdh, sequence comparisons, recombinant expression of His-tagged enzyme in Escherichia coli strain BL21-Gold (DE3) [Fredslund 2016]
Purification in Bradyrhizobium japonicum: recombinant His-tagged enzyme from Escherichia coli strain BL21-Gold (DE3) by heat treatment at 50°C and metal affinity chromatography to homogeneity [Fredslund 2016]
Names used in Bradyrhizobium japonicum: BjSDH [Fredslund 2016]; D-sorbitol dehydrogenase [Fredslund 2016]

Protein in Komagataella pastoris: studied in [Periyasamy 2013]
Natural substrates and products in Komagataella pastoris: D-sorbitol + NAD+ <=> D-fructose + NADH + H+ [Periyasamy 2013]
Cofactors in Komagataella pastoris: an NAD(H)-dependent enzyme [Periyasamy 2013]; NAD+ [Periyasamy 2013]; NADH [Periyasamy 2013]
Cloning in Komagataella pastoris: gene SDh, DNA and amino acid sequence determination and analysis, isolation, characterization and evaluation of the Pichia pastoris sorbitol dehydrogenase promoter for expression of heterologous proteins, recombinant expression of several different enzymes using the SDH promoter, overview [Periyasamy 2013]
Names used in Komagataella pastoris: SDH [Periyasamy 2013]; sorbitol dehydrogenase [Periyasamy 2013]

Protein in Bradyrhizobium japonicum USDA110: rdh (Q89FN7) (i.e. Bradyrhizobium diazoefficiens) [Fredslund 2016]
Natural substrates and products in Bradyrhizobium japonicum USDA110: D-iditol + NAD+ <=> D-sorbose + NADH + H+ (i.e. D-sorbitol) [Fredslund 2016]
Substrates and products in Bradyrhizobium japonicum USDA110: D-glucitol + NAD+ <=> D-fructose + NADH + H+ [Fredslund 2016]; D-iditol + NAD+ <=> D-sorbose + NADH + H+ (i.e D-sorbitol) [Fredslund 2016]; L-glucitol + NAD+ <=> D-sorbose + NADH + H+ (i.e. D-sorbitol, 90% conversion of L-glucitol to D-sorbose) [Fredslund 2016]; the substrate in BjSDH is stabilized via the side chain of Glu150, Ser140 and the carbonyl groups of Pro183 and Gly184 [Fredslund 2016]

Protein in Pseudomonas sp.: studied in [Shaw 1956]
Natural substrates and products in Pseudomonas sp.: D-iditol + NAD+ -> D-sorbose + NADH (less stable enzyme, dulcitol-inducible, accounts for oxidation of certain fully hydroxylated polyols containing a D-threo-configuration adjacent to a primary alcohol) [Shaw 1956]
Cofactors in Pseudomonas sp.: NAD+ [Shaw 1956]
Source tissue in Pseudomonas sp.: cell culture [Shaw 1956]

Protein in Komagataella pastoris BICC 9450: studied in [Periyasamy 2013]
Natural substrates and products in Komagataella pastoris BICC 9450: D-sorbitol + NAD+ <=> D-fructose + NADH + H+ [Periyasamy 2013]

References:
[Shaw 1956] Shaw, D.R.D. Polyol dehydrogenases. 3. Galactitol dehydrogenase and D-iditol dehydrogenase (1956), Biochem. J., 64, 394-405.
[Fredslund 2016] Fredslund, F.; Otten, H.; Gemperlein, S.; Poulsen, J.C.; Carius, Y.; Kohring, G.W.; Lo Leggio, L. Structural characterization of the thermostable Bradyrhizobium japonicum D-sorbitol dehydrogenase (2016), Acta Crystallogr. Sect. F, 72, 846-852.
[Periyasamy 2013] Periyasamy, S.; Govindappa, N.; Sreenivas, S.; Sastry, K. Isolation, characterization and evaluation of the Pichia pastoris sorbitol dehydrogenase promoter for expression of heterologous proteins (2013), Protein Expr. Purif., 92, 128-133.